Signalling pathway activation by C5a on neutrophils, monocytes/macrophages and endothelial cells, resulting in compromised innate immunity, resistance of neutrophils to apoptosis, a cytokine storm and disseminated intravascular coagulation
Sepsis, complement and the dysregulated inflammatory response. Peter A Ward, et al. J Cell Mol Med. 2009 Oct;13(10):4154-4160. PMC3087605, F2

Text mining of the figure suggests these Homo sapiens genes: CXCL9, CXCL6, PIK3CB, MAPK10, PIK3CA, MAPK13, CXCL11, CXCL8, MAPK14, CXCL10, AKT1, CXCL3, MAPK1, CXCL2, AKT3, MAPK12, CXCL1, AKT2, MAPK3, BAD, PF4, NFKB1, PPBP, MAPK11, MAPK9, PIK3CG, CXCL12, PIK3R3, CXCL14, CXCL13, CXCL5, MAPK8, PIK3R4, PIK3CD, PIK3R5, PIK3R6
